IPO13: innate immunity interactions
Curated in InnateDB. Organism: Homo sapiens.

- ALX1 interacts with IPO13 (physical association). pull down, T cell, embryonic kidney cell line, PMID 16189514; affinity chromatography technology, PMID 16189514